Curated chemical-gene interactions, Comparative Toxicogenomics Database
Organism: Rattus norvegicus

The compound results in decreased activity of protein:
- Ache (PMID 20452337)

The compound results in increased phosphorylation of protein:
- Esr1 (PMID 17323972)

Interactions in context:
- the compound inhibits the reaction [Doxorubicin results in decreased expression of BDNF protein] (PMID 35843304)
- the compound inhibits the reaction [[Cadmium Chloride results in increased abundance of Cadmium] which results in increased expression of and results in increased activity of CASP1 protein] (PMID 35384154)
- the compound inhibits the reaction [[Cadmium Chloride results in increased abundance of Cadmium] which results in decreased activity of CAT protein] (PMID 35384154)
- the compound inhibits the reaction [Doxorubicin results in increased expression of GFAP protein] (PMID 35843304)
- the compound inhibits the reaction [[Cadmium Chloride results in increased abundance of Cadmium] which results in decreased activity of GSR protein] (PMID 35384154)
- the compound inhibits the reaction [[Cadmium Chloride results in increased abundance of Cadmium] which results in increased expression of HAVCR1 protein] (PMID 35384154)
- the compound inhibits the reaction [Doxorubicin results in increased expression of HMGB1 protein] (PMID 35843304)
- [Cadmium co-treated with the compound] results in increased expression of HMOX1 protein (PMID 35384154)
- the compound inhibits the reaction [Doxorubicin results in decreased expression of HMOX1 protein] (PMID 35843304)
- the compound inhibits the reaction [[Cadmium Chloride results in increased abundance of Cadmium] which results in increased expression of IL1B protein] (PMID 35384154)
- the compound inhibits the reaction [Doxorubicin results in increased expression of IL1B protein] (PMID 35843304)
- the compound inhibits the reaction [Doxorubicin results in increased expression of IL6 protein] (PMID 35843304)
- the compound inhibits the reaction [Fructose results in increased expression of IL6 protein] (PMID 21708140)
- the compound inhibits the reaction [Doxorubicin results in increased phosphorylation of MAPK1 protein] (PMID 35843304)
- the compound inhibits the reaction [Doxorubicin results in increased phosphorylation of MAPK3 protein] (PMID 35843304)
- the compound inhibits the reaction [Doxorubicin results in increased phosphorylation of MAPK8 protein] (PMID 35843304)
- the compound inhibits the reaction [Doxorubicin results in increased phosphorylation of MAPK9 protein] (PMID 35843304)
- the compound inhibits the reaction [Doxorubicin results in increased phosphorylation of MLKL protein] (PMID 35843304)
- [Cadmium co-treated with the compound] results in increased expression of NFE2L2 protein (PMID 35384154)
- the compound inhibits the reaction [Doxorubicin results in decreased expression of NFE2L2 protein] (PMID 35843304)
- the compound inhibits the reaction [[Cadmium Chloride results in increased abundance of Cadmium] which results in increased expression of NLRP3 protein] (PMID 35384154)
- the compound inhibits the reaction [Doxorubicin results in increased expression of NOS2 protein] (PMID 35843304)
- the compound inhibits the reaction [Doxorubicin results in increased expression of NOX1 protein] (PMID 35843304)
- [Cadmium co-treated with the compound] results in increased expression of NQO1 protein (PMID 35384154)
- the compound inhibits the reaction [[Cadmium Chloride results in increased abundance of Cadmium] which results in increased expression of PYCARD protein] (PMID 35384154)
- the compound inhibits the reaction [[Cadmium Chloride results in increased abundance of Cadmium] which affects the localization of RELA protein] (PMID 35384154)
- the compound inhibits the reaction [Doxorubicin results in increased expression of RELA protein modified form] (PMID 35843304)
- the compound inhibits the reaction [Fructose affects the localization of RELA protein] (PMID 21708140)
- the compound inhibits the reaction [Doxorubicin results in increased phosphorylation of RIPK1 protein] (PMID 35843304)
- the compound inhibits the reaction [Doxorubicin results in increased phosphorylation of RIPK3 protein] (PMID 35843304)
- the compound inhibits the reaction [Fructose results in increased expression of TGFB1 protein] (PMID 21708140)
- the compound inhibits the reaction [Doxorubicin results in increased expression of TLR4 protein] (PMID 35843304)
- the compound inhibits the reaction [[Cadmium Chloride results in increased abundance of Cadmium] which results in increased expression of TNF protein] (PMID 35384154)
- the compound inhibits the reaction [Doxorubicin results in increased expression of TNF protein] (PMID 35843304)
- the compound inhibits the reaction [Fructose results in increased expression of TNF mRNA] (PMID 21708140)
- the compound inhibits the reaction [Fructose results in increased expression of TNF protein] (PMID 21708140)

Effects on cell and tissue processes:
- the compound inhibits the reaction [[[Cadmium Chloride results in increased abundance of Cadmium] which affects creatinine metabolic process] which results in increased abundance of Creatinine], in Serum (PMID 35384154)
- the compound inhibits the reaction [[[Cadmium Chloride results in increased abundance of Cadmium] which results in increased detection of oxidative stress] which results in increased abundance of 8-Hydroxy-2'-Deoxyguanosine], in Kidney (PMID 35384154)
- the compound inhibits the reaction [[[Cadmium Chloride results in increased abundance of Cadmium] which results in increased detection of oxidative stress] which results in increased abundance of Lipid Peroxides], in Kidney (PMID 35384154)
- the compound inhibits the reaction [[[Cadmium Chloride results in increased abundance of Cadmium] which results in increased detection of oxidative stress] which results in increased abundance of Malondialdehyde], in Kidney (PMID 35384154)
- the compound inhibits the reaction [[[[Cadmium Chloride results in increased abundance of Cadmium] which results in increased detection of oxidative stress] which results in increased DNA catabolic process] which results in increased abundance of 8-Hydroxy-2'-Deoxyguanosine], in Kidney (PMID 35384154)
- the compound inhibits the reaction [[[Cadmium Chloride results in increased abundance of Cadmium] which results in increased detection of oxidative stress] which results in increased protein oxidation], in Kidney (PMID 35384154)
- the compound inhibits the reaction [[[Cadmium Chloride results in increased abundance of Cadmium] which results in increased DNA catabolic process] which results in increased abundance of 8-Hydroxy-2'-Deoxyguanosine], in Kidney (PMID 35384154)
- the compound inhibits the reaction [[Cadmium Chloride results in increased abundance of Cadmium] which results in decreased glutamate-cysteine ligase activity], in Kidney (PMID 35384154)
- the compound inhibits the reaction [[[Cadmium Chloride results in increased abundance of Cadmium] which affects glutathione metabolic process] which results in decreased abundance of Glutathione], in Kidney (PMID 35384154)
- the compound inhibits the reaction [Doxorubicin results in increased glutathione metabolic process], in Hippocampus (PMID 35843304)
- the compound inhibits the reaction [[Doxorubicin results in increased glutathione metabolic process] which results in decreased abundance of Glutathione], in Hippocampus (PMID 35843304)
- the compound inhibits the reaction [[Cadmium Chloride results in increased abundance of Cadmium] which results in decreased glutathione peroxidase activity], in Kidney (PMID 35384154)
- the compound inhibits the reaction [[[Cadmium Chloride results in increased abundance of Cadmium] which results in increased lipid catabolic process] which results in increased abundance of Lipid Peroxides], in Kidney (PMID 35384154)
- the compound inhibits the reaction [[[Cadmium Chloride results in increased abundance of Cadmium] which results in increased lipid catabolic process] which results in increased abundance of Malondialdehyde], in Kidney (PMID 35384154)
- the compound inhibits the reaction [Doxorubicin results in increased lipid oxidation], in Hippocampus (PMID 35843304)
- the compound inhibits the reaction [[Doxorubicin results in increased lipid oxidation] which results in increased abundance of Malondialdehyde], in Hippocampus (PMID 35843304)
- the compound inhibits the reaction [Doxorubicin results in increased positive regulation of astrocyte activation], in Hippocampus (PMID 35843304)
- the compound inhibits the reaction [Doxorubicin results in increased positive regulation of necroptotic process], in Hippocampus (PMID 35843304)
- the compound inhibits the reaction [Doxorubicin results in increased positive regulation of neuron death], in CA1 Region, Hippocampal (PMID 35843304)
- the compound inhibits the reaction [Doxorubicin results in increased positive regulation of nitric oxide biosynthetic process], in Hippocampus (PMID 35843304)
- the compound inhibits the reaction [Doxorubicin results in increased positive regulation of p38MAPK cascade], in Hippocampus (PMID 35843304)
- the compound inhibits the reaction [[Cadmium Chloride results in increased abundance of Cadmium] which results in increased protein oxidation], in Kidney (PMID 35384154)

Compound: galangin (MeSH C037032)
